Reaction: S-adenosyl-L-homocysteine (MNXM1102167) + H(+) (MNXM1) + Peptide 2-[3-carboxy-3-(dimethylammonio)propyl]-L-histidine (MNXM9989) = S-adenosyl-L-methionine (MNXM1363767) + Peptide 2-[3-carboxy-3-(methylammonio)propyl]-L-histidine (MNXM735138)
Mass and charge balanced.

The same reaction in each source database:
- KEGG: S-Adenosyl-L-methionine + Peptide 2-[3-carboxy-3-(methylammonio)propyl]-L-histidine <=> S-Adenosyl-L-homocysteine + Peptide 2-[3-carboxy-3-(dimethylammonio)propyl]-L-histidine

Names: S-adenosyl-L-methionine:2-(3-carboxy-3-aminopropyl)-L-histidine methyltransferase; diphthine synthase
EC numbers: 2.1.1.98 (diphthine synthase)
Source identifiers: KEGG R08468
MetaNetX MNXR150282
